Class: enzyme

Ligands:
Approved drug: argatroban (inhibitor, inhibition; pKi 7.7; human; PMID 9361377, 28320219)
Approved drug: bivalirudin (inhibitor, inhibition; pKi 8.6; human; PMID 1290488, 17124018)
Approved drug: desirudin (inhibitor, inhibition; pKi 12.7; human; PMID 1894196, 9358126)
Approved drug: lepirudin (inhibitor, inhibition; pKi 13.0; human; PMID 16363236, 28320219)
Approved drug: ximelagatran (inhibitor; human; Prodrug: no published quantitative data regarding inhibition of thrombin)
AR-H067637 (inhibitor, inhibition, selective; pIC50 8.4; human; PMID 19492147)
AZ12971554 (inhibitor, inhibition; pKi 9.5; human)
BAY 3389934 (inhibitor, inhibition; pIC50 8.3; human; Antithrombotic effect occurs via the inhibition of the activated form, IIa)
Dup-714 (inhibitor, inhibition, selective; pKi 10.4; human)
WX-UK1 (inhibitor, inhibition; pKi 6.3; human; PMID 15841327)
dabigatran (inhibitor, inhibition; pKi 8.3; human; Antithrombotic effects occur via inhibition of the activated form, factor IIa; PMID 11960487)
melagatran (inhibitor, inhibition; pKi 8.7; human; PMID 9459334)
Apta-1 (binding; human; Aptamer; PMID 39653034)

Target: coagulation factor II, thrombin
Family: Blood coagulation components; S1: Chymotrypsin
Genes: human F2; mouse F2; rat F2